FGF9: pathway-derived functional interactions
Reactome functional interaction network. Organism: Homo sapiens.

- FGF9 acts on [activation, catalysis] HRAS, KRAS, NRAS.
- FGF9 acts on [catalysis, same complex, shared input] RPS27A, UBA52, UBB, UBC.
- FGF9 acts on and is acted on by [activation, catalysis, shared input] FGF2.
- FGF9 acts on and is acted on by [catalysis, same complex, shared input] FGFR2, FGFR3, FGFR4, FRS2.
- FGF9 acts on and is acted on by [catalysis, shared input] FGF1, FGF10, FGF16, FGF17, FGF18, FGF19, FGF20, FGF22, FGF23, FGF3, FGF4, FGF5, FGF6, FGF7, FGF8, KLB.
- FGF9 is acted on by [activation] GIPC1, IL1RAP, IL1RL1, IL33, IRAK1, IRAK4, MYD88, TGFBR3, TRAF6.
- FGF9 is acted on by [catalysis] MAPK1, MAPK3.
- FGF9 is functionally linked, without direction, to [activation, inhibition] ANOS1.
- FGF9 is functionally linked, without direction, to [same complex, shared input] CBL, FLRT1, FLRT2, FLRT3, FRS3, GAB1, GRB2, PIK3CA, PIK3R1, PLCG1, PTPN11, SHC1, SOS1.
- FGF9 is functionally linked, without direction, to [same complex] PIK3CB, PIK3R2.
- FGF9 is functionally linked, without direction, to [same reaction] DMRT1, NR5A1, SOX9, SRY.
- FGF9 is inhibited by (-) [inhibition, same complex, shared input] FGFR1.